Kinetic measurements of one enzymatic reaction
Rhodococcus erythropolis: NDMA-dependent alcohol dehydrogenase (EC 1.1.99.36), P81747. Source: Nicotinoprotein (NADH-containing) alcohol dehydrogenase from Rhodococcus erythropolis DSM 1069: an efficient catalyst for coenzyme-independent oxidation of a broad spectrum of alcohols and the interconversion of alcohols and aldehydes (PMID 10784035).
  forward direction; rate law Allosteric feedback inhibition; pH 7, 20 °C; Vmax 4.333e-05 mol s^-1 g^-1, concentration(N,N-Dimethyl-4-nitrosoaniline) 2.8e-05 M, Ki(2-Hexanol) 0.0023 M, Km(2-Hexanol) 0.00083 M, concentration(2-Hexanol) 1e-06 to 0.2 M, Vmax/Km(2-Hexanol) 51.67 s^-1 g^-1

Reaction: 2-Hexanol + N,N-Dimethyl-4-nitrosoaniline <-> 2-Hexanone + 4-(Hydroxylamino)-N,N-dimethylaniline (SABIO-RK)